Organism: Homo sapiens

Regulation collected from pathway and interaction resources:
RAF1 (RAF proto-oncogene serine/threonine-protein kinase) acts on [this gene product] [HINT, HPRD, PhosphoPoint, SPIKE; PMID 15075335, 15670823, 15845549]
MAP2K2 (Dual specificity mitogen-activated protein kinase kinase 2) acts on [this gene product] [HPRD, PhosphoPoint, SPIKE; PMID 9427625, 11909642]
SRC (Proto-oncogene tyrosine-protein kinase Src) activates [this gene product] [PhosphoSite, SIGNOR, iPTMnet; PMID 24825906, 26319181]
MAP2K7 (Dual specificity mitogen-activated protein kinase kinase 7) acts on [this gene product] [HPRD, PhosphoPoint; PMID 15753034]
MAP3K10 (Mitogen-activated protein kinase kinase kinase 10) acts on [this gene product] [HPRD, PhosphoPoint; PMID 15753034]
NME1 (Nucleoside diphosphate kinase A) acts on [this gene product] [HPRD, iPTMnet; PMID 12105213]
STK3 (Serine/threonine-protein kinase 3) acts on [this gene product] [HPRD, PhosphoPoint; PMID 15075335]
STK4 (Serine/threonine-protein kinase 4) acts on [this gene product] [HPRD, PhosphoPoint; PMID 15075335]
GLI1 (Transcription activator GLI1) induces transcription of [this gene product] [TFactS; PMID 19095649]
Phosphorylation at Tyr26 by SRC [PhosphoSite, SIGNOR; PMID 26319181]
Phosphorylation at Ser385 by NME1 [HPRD, KEA; PMID 12105213]
Phosphorylation at Ser392 by NME1 [HPRD, KEA; PMID 12105213]
Phosphorylation at Tyr519 by SRC [PhosphoSite, SIGNOR; PMID 26319181]
Phosphorylation at Tyr665 by SRC [PhosphoSite, SIGNOR; PMID 26319181]
Binding partners, no direction known: BRAP [HPRD, SPIKE; PMID 14724641]; CYTH1 [HINT, HuRI, IntAct; PMID 33961781, 32296183]; CYTH2 [HINT, IntAct; PMID 33961781, 32296183]; CYTH3 [HINT, HPRD, HuRI, IntAct, SPIKE; PMID 33961781, 16189514, 25416956, 32296183]; MAP4K1 [CA1, Cui2007, Wang; PMID 10891492]; MAPK1 [CA1, Cui2007, Wang; PMID 10891492]; PIN1 [HuRI, IntAct; PMID 25416956, 32296183]; RHOA [HINT, HPRD, Lit-BM-17, SPIKE; PMID 14749388, 15670823, 16189514]; RHPN1 [HPRD, SPIKE; PMID 14749388, 16189514]; SMAD4 [HPRD, SPIKE; PMID 15231748, 16189514]; YWHAH [CA1, Cui2007, Wang; PMID 10643560, 9115393]

Intercellular roles and location: intracellular
SignaLink pathways: Receptor tyrosine kinase

Target: CNKSR1
Identifier: Q969H4
Protein name: Connector enhancer of kinase suppressor of ras 1